Olfr1020 (MGI:MGI:3030854)
GO-CAM causal activity model. Organism: Mus musculus.

Annotated activities:
- Or5ap2 acts causally upstream of or within sensory perception of smell [PMID 14611657]
- Or5ap2 acts causally upstream of or within G protein-coupled receptor signaling pathway [PMID 14611657]
- Or5ap2 has olfactory receptor activity [PMID 14611657]
Other statements:
- Or5ap2 (located in membrane) [PMID 14611657]